One subsystem of iEC042_1314, a genome-scale metabolic model of Escherichia coli 042: 41 reactions and 40 genes.

- N2-Acetyl-L-ornithine + H2O → Acetate + Ornithine in the cytosol. Acetylornithine deacetylase (EC 3.5.1.16, 3.5.1.14), encoded by argE.
- Carbamoyl phosphate + Ornithine ⇌ L-Citrulline + H+ + Phosphate in the cytosol. Ornithine carbamoyltransferase (EC 2.1.3.3), encoded by argI.
- L-Aspartate + ATP + L-Citrulline → AMP + N(omega)-(L-Arginino)succinate + H+ + Diphosphate in the cytosol. Argininosuccinate synthase (EC 6.3.4.5), encoded by argG.
- N(omega)-(L-Arginino)succinate ⇌ L-Arginine + Fumarate in the cytosol. Argininosuccinate lyase (EC 4.3.2.1), encoded by argH.
- L-Arginine + Succinyl-CoA → CoA + H+ + N2-Succinyl-L-arginine in the cytosol. Arginine succinyltransferase (EC 2.3.1.109), encoded by astA.
- 2 H2O + 2 H+ + N2-Succinyl-L-arginine → CO2 + 2 Ammonium + N2-Succinyl-L-ornithine in the cytosol. Succinylarginine dihydrolase (EC 3.5.3.23), encoded by astB.
- 2-Oxoglutarate + N2-Succinyl-L-ornithine → L-Glutamate + N2-Succinyl-L-glutamate 5-semialdehyde in the cytosol. Succinylornithine transaminase (EC 2.6.1.81), encoded by astC.
- Acetyl-CoA + L-Glutamate → N-Acetyl-L-glutamate + CoA + H+ in the cytosol. N-acetylglutamate synthase (EC 2.3.1.1), encoded by argA.
- N-Acetyl-L-glutamate + ATP → N-Acetyl-L-glutamyl 5-phosphate + ADP in the cytosol. Acetylglutamate kinase (EC 2.7.2.8), encoded by argB.
- N-Acetyl-L-glutamate 5-semialdehyde + NADP+ + Phosphate ⇌ N-Acetyl-L-glutamyl 5-phosphate + H+ + NADPH in the cytosol. N-acetyl-g-glutamyl-phosphate reductase (EC 1.2.1.38), encoded by argC.
- N2-Acetyl-L-ornithine + 2-Oxoglutarate ⇌ N-Acetyl-L-glutamate 5-semialdehyde + L-Glutamate in the cytosol. Acetylornithine transaminase (EC 2.6.1.11), encoded by astC or argD.
- N-Acetyl-L-glutamate 5-semialdehyde + H2O → Acetate + L-Glutamate 5-semialdehyde in the cytosol. N-acetylornithine deacetylase, encoded by argE.
- L-Glutamate 5-semialdehyde → 1-Pyrroline-5-carboxylate + H2O + H+ in the cytosol. L-glutamate 5-semialdehyde dehydratase (spontaneous), spontaneous (no gene).
- 1-Pyrroline-5-carboxylate + 2 H2O + NAD+ → L-Glutamate + H+ + NADH in the cytosol. 1-pyrroline-5-carboxylate dehydrogenase (EC 1.5.1.12, 1.2.1.88), encoded by putA.
- ATP + L-Glutamate → ADP + L-Glutamate 5-phosphate in the cytosol. Glutamate 5-kinase (EC 2.7.2.11), encoded by proB.
- L-Glutamate 5-phosphate + H+ + NADPH → L-Glutamate 5-semialdehyde + NADP+ + Phosphate in the cytosol. Glutamate-5-semialdehyde dehydrogenase (EC 1.2.1.41), encoded by proA.
- 2-keto-4-methylthiobutyrate + L-Glutamate → 2-Oxoglutarate + L-Methionine in the cytosol. 2-keto-4-methylthiobutyrate transamination (EC 2.6.1.57, 2.6.1.5), encoded by tyrB.
- 4-Aminobutanoate + 2-Oxoglutarate → L-Glutamate + Succinic semialdehyde in the cytosol. 4-aminobutyrate transaminase (EC 2.6.1.19), encoded by gabT or puuE.
- H+ + NADH + Succinic semialdehyde ⇌ Gamma-hydroxybutyrate + NAD+ in the cytosol. Gamma-hydroxybutyrate dehydrogenase (NADH) (EC 1.1.1.61), encoded by EC042_4256.
- H2O + NAD+ + Succinic semialdehyde → 2 H+ + NADH + Succinate in the cytosol. Succinate-semialdehyde dehydrogenase (NAD) (EC 1.2.1.16, 1.2.1.24), encoded by EC042_1658.
- H2O + NADP+ + Succinic semialdehyde → 2 H+ + NADPH + Succinate in the cytosol. Succinate-semialdehyde dehydrogenase (NADP) (EC 1.2.1.79, 1.2.1.16), encoded by gabD or EC042_1658.
- 2-Oxoglutarate + Putrescine → 4-Aminobutanal + L-Glutamate in the cytosol. Putrescine Transaminase (EC 2.6.1.29, 2.6.1.82), encoded by EC042_3366.
- 4-Aminobutanal + H2O + NAD+ → 4-Aminobutanoate + 2 H+ + NADH in the cytosol. Aminobutyraldehyde dehydrogenase (EC 1.2.1.19, 1.2.1.3, 1.2.1.-), encoded by ydcW.
- 1-Pyrroline-5-carboxylate + 2 H+ + NADPH → NADP+ + L-Proline in the cytosol. Pyrroline-5-carboxylate reductase (EC 1.5.1.2), encoded by proC.
- FAD + L-Proline → 1-Pyrroline-5-carboxylate + FADH2 + H+ in the cytosol. Proline dehydrogenase (EC 1.5.-.-, 1.5.99.8), encoded by putA.
- H2O + NAD+ + N2-Succinyl-L-glutamate 5-semialdehyde → 2 H+ + NADH + N2-Succinyl-L-glutamate in the cytosol. Succinylglutamic semialdehyde dehydrogenase (EC 1.2.1.71), encoded by astD.
- H2O + N2-Succinyl-L-glutamate → L-Glutamate + Succinate in the cytosol. Succinylglutamate desuccinylase (EC 3.5.1.96), encoded by astE.
- L-Arginine + H+ → Agmatine + CO2 in the cytosol. Arginine decarboxylase (EC 4.1.1.19), encoded by adiA.
- Agmatine + H2O → Putrescine + Urea in the cytosol. Agmatinase (EC 3.5.3.11), encoded by speB.
- S-Adenosylmethioninamine + Putrescine → 5-Methylthioadenosine + H+ + Spermidine in the cytosol. Spermidine synthase (EC 2.5.1.16), encoded by speE.
- 5-Methylthioadenosine + H2O → 5-Methylthio-D-ribose + Adenine in the cytosol. Methylthioadenosine nucleosidase (EC 3.2.2.9, 3.2.2.16), encoded by mtn.
- ATP + Reduced glutathione + Spermidine → ADP + Glutathionylspermidine + H+ + Phosphate in the cytosol. Glutathionylspermidine synthetase (EC 6.3.1.8, 6.3.1.9), encoded by gsp.
- Glutathionylspermidine + H2O → Reduced glutathione + Spermidine in the cytosol. Glutathionylspermidine amidase (EC 3.5.1.-, 3.5.1.78), encoded by gsp.
- Acetyl-CoA + Spermidine → N1-Acetylspermidine + CoA + H+ in the cytosol. Spermidine acetyltransferase (EC 2.3.1.57), encoded by speG.
- Acetyl-CoA + Spermidine → CoA + H+ + N8-Acetylspermidine in the cytosol. Spermidine acetyltransferase (N8) (EC 2.6.1.29, 2.3.1.57), encoded by speG.
- H+ + Ornithine → CO2 + Putrescine in the cytosol. Ornithine Decarboxylase (EC 4.1.1.17), encoded by speC.
- S-Adenosyl-L-methionine + H+ → S-Adenosylmethioninamine + CO2 in the cytosol. Adenosylmethionine decarboxylase (EC 4.1.1.50), encoded by speD.
- 1,5-Diaminopentane + S-Adenosylmethioninamine → 5-Methylthioadenosine + H+ + N-3-aminopropyl-1,5-diaminopentane in the cytosol. Aminopropylcadaverine synthase (EC 2.5.1.16), encoded by speE.
- H2O + L-Prolinylglycine → Glycine + L-Proline in the cytosol. Aminopeptidase (pro-gly), encoded by pepA or pepD or pepB or pepN.
- 2 ATP + L-Glutamine + H2O + Bicarbonate → 2 ADP + Carbamoyl phosphate + L-Glutamate + 2 H+ + Phosphate in the cytosol. Carbamoyl-phosphate synthase (glutamine-hydrolysing) (EC 6.3.5.5), encoded by carA and carB.
- L-Arginine + H+ → Agmatine + CO2 in the periplasm. Arginine decarboxylase (EC 4.1.1.19), encoded by speA.

Genes: argB, argA, gabT, puuE, ydcW, argE, astC, argD, speD, speE, speB, argC, pepA, pepD, pepB, pepN, astA, carA, carB, adiA, speA, argH, argG, proA, EC042_4256, proB, gsp, mtn, argI, speC, putA, proC, EC042_3366, astB, astE, astD, speG, EC042_1658, gabD, tyrB

Subsystem: Arginine and Proline Metabolism